# Oxmetidine
KEGG drug group DG01225

Class:
- Gastrointestinal agent
- DG01975  Agents for peptic ulcer
- DG01481  Histamine receptor H2 antagonist

Members:
- D05306  Oxmetidine hydrochloride (USAN)
- D05307  Oxmetidine mesylate (USAN)
